Pathway figure: Proposed mechanisms underlying the action of TBN on promoting post‐ischaemic neuroregenerative repair in cerebral ischaemic environment
Paper: Tetramethylpyrazine nitrone activates the BDNF/Akt/CREB pathway to promote post‐ischaemic neuroregeneration and recovery of neurological functions in rats. Gaoxiao Zhang, et al. Br J Pharmacol. 2018 Feb;175(3):517-531. PMC5773967, F7
Automatic matches of the figure's words to Homo sapiens gene names (unchecked): AKT2, CREB3L4, AKT1, CREB3, CREB3L1, AKT3, CREB5, ATF2, CREM, CREB3L3, ATF1, CREB1, BDNF, TAF8, CREB3L2

Caption: Proposed mechanisms underlying the action of TBN on promoting post‐ischaemic neuroregenerative repair in cerebral ischaemic environment. TBN enhances endogenous neurogenesis and oligodendrogenesis by increasing NPC proliferation, migration, differentiation and newborn neuron survival and eventually repairs the neuronal damage after ischaemic stroke. Up‐regulation of the BDNF/Akt/CREB signalling loop participates in the post‐ischaemic neurogenic effects of TBN.
